ZC3H12A (Homo sapiens): relations recorded in Comparative Toxicogenomics Database
This database curates links between chemicals and genes. Its gene-to-gene pairs are inferred by rule, often only because both genes are linked to the same chemical, so the cited papers may not show a direct effect.

ZC3H12A has its expression controlled by TGFB1 [PMID 30165855].
ZC3H12A is affected by (-)-demecolcine [PMID 23649840]; 17beta-estradiol [PMID 30165855]; 2,3,7,8-tetrachlorodibenzodioxine [PMID 29704546]; Arsenic [PMID 25304211]; CH-223191 [PMID 29704546]; Enterolactone [PMID 19167446]; Lactic Acid [PMID 30851411]; Licochalcone B [PMID 33647349]; N(alpha)-methyl-L-tryptophan [PMID 31054353]; S-(1,2-dichlorovinyl)-L-cysteine [PMID 35811015]; Vincristine [PMID 23649840]; Zinc deficiency [PMID 18593933]; acrolein [PMID 32699268]; acrylamide [PMID 28959563, 32763439]; alpha-pinene [PMID 32699268]; aristolochic acid A [PMID 33212167]; benzo[a]pyrene [PMID 27901495]; capsaicin [PMID 36044967]; celastrol [PMID 17010675]; cisplatin [PMID 27594783]; copper(II) sulfate [PMID 19549813]; coumestrol [PMID 19167446]; crocidolite asbestos [PMID 25757056]; doxorubicin [PMID 29803840]; gedunin [PMID 17010675].
ZC3H12A is affected by gold molecular entity [PMID 34973136]; lipopolysaccharide [PMID 22196138, 25613284, 25890327, 35811015]; melphalan [PMID 22363485]; menadione [PMID 20044591]; methotrexate [PMID 24449571]; methylisothiazolinone [PMID 31629900]; methylmercury chloride [PMID 28001369]; nickel atom [PMID 23195993, 25583101]; ozone [PMID 32699268]; phorbol 13-acetate 12-myristate [PMID 31068361]; silicon dioxide [PMID 19073995, 23221170, 25351596, 26163174, 26865670, 27616297 and 1 more]; sodium arsenite [PMID 34032870]; succimer [PMID 26378955]; temozolomide [PMID 31758290]; tert-butyl hydroperoxide [PMID 15336504]; titanium dioxide [PMID 34973136]; urethane [PMID 28818685]; valproic acid [PMID 29154799]; volatile organic compound [PMID 32699268]; zoledronic acid [PMID 24714768].